MNXR103231: Phosphatidylserine decarboxylase (n-C14:1)

Reaction: CO2 + Phosphatidylethanolamine (ditetradec-7-enoyl, n-C14:1) = 2 H(+) + Phosphatidylserine (ditetradec-7-enoyl, n-C14:1)
Mass and charge balanced.
Compounds:
- CO2 (MNXM13; chebi:16526), CO2, charge 0, SMILES O=C=O
- Phosphatidylethanolamine (ditetradec-7-enoyl, n-C14:1) (MNXM3693; biggM:pe141), C33H62NO8P, charge 0, SMILES CCCCCCC=CCCCCCC(=O)OCC(COP(=O)([O-])OCC[NH3+])OC(=O)CCCCCC=CCCCCCC
- H(+) (MNXM1; mnx:PROTON), H, charge 1, SMILES [H+]
- Phosphatidylserine (ditetradec-7-enoyl, n-C14:1) (MNXM7664; biggM:ps141), C34H60NO10P, charge -2, SMILES CCCCCCC=CCCCCCC(=O)OCC(COP(=O)([O-])OCCNC(=O)[O-])OC(=O)CCCCCC=CCCCCCC

The same reaction in each source database:
- BiGG PSD141 (Phosphatidylserine decarboxylase (n-C14:1)): CO2 CO2 + Phosphatidylethanolamine (ditetradec-7-enoyl, n-C14:1) = H+ + Phosphatidylserine (ditetradec-7-enoyl, n-C14:1)
